Organism: Reinekea sp. MED297
Source: RegPrecise 3
Regulator type: Transcription factor
Regulation mode: activator (repressor)
Size: 1 genes in 1 operons
Method: comparative genomics reconstruction; positions are relative to the first gene's start codon

Regulated operons:
Operon PF00903
  Site: ACCTCAACTTTAGTTGAGGT at -61 (score 6.7)
  PF00903 (MED297_19452): Glyoxalase/bleomycin resistance protein/dioxygenase

Regulon: SoxR regulon
Biological process: Superoxide stress response
Effector: Paraquat
Regulator family: MerR
Regulator locus tag: MED297_19447
Regulog: SoxR - Oceanospirillales/Alteromonadales
